MNXR130331: reaction in the MetaNetX namespace

Reaction: acetyl-CoA + Gentamicin B = N6'-Acetylgentamicin B + CoA
Not balanced or not checked.
Compounds:
- acetyl-CoA (MNXM1104266; chebi:57288), C23H34N7O17P3S, charge -4, SMILES CC(=O)SCCNC(=O)CCNC(=O)[C@H](O)C(C)(C)COP(=O)([O-])OP(=O)([O-])OC[C@H]1O[C@@H](N2C=NC3=C2N=CN=C3N)[C@H](O)[C@@H]1OP(=O)([O-])[O-]
- Gentamicin B (MNXM726312; chebi:198034), C19H38N4O10, charge 0, SMILES CN[C@@H]1[C@@H](O)[C@@H](O[C@@H]2[C@@H](O)[C@H](O[C@H]3O[C@H](CN)[C@@H](O)[C@H](O)[C@H]3O)[C@@H](N)C[C@H]2N)OC[C@]1(C)O
- N6'-Acetylgentamicin B (MNXM168640; sabiorkM:26289)
- CoA (MNXM727276; chebi:57287), C21H32N7O16P3S, charge -4, SMILES CC(C)(COP(=O)([O-])OP(=O)([O-])OC[C@H]1O[C@@H](N2C=NC3=C2N=CN=C3N)[C@H](O)[C@@H]1OP(=O)([O-])[O-])[C@@H](O)C(=O)NCCC(=O)NCCS
EC numbers: 2.3.1

The same reaction in each source database:
- SABIO-RK 11232: Acetyl-CoA + Gentamicin B = Coenzyme A + N6'-Acetylgentamicin B
